Organism: Saccharomyces cerevisiae S288C
Assembly: Heterodimer

Components:
PDS1 (Securin, UniProt P40316), 1 copy
ESP1 (Separin, UniProt Q03018), 1 copy

PDB structures: 5U1S, 5U1T
Evidence: physical interaction evidence used in manual assertion (ECO:0000353); intact:EBI-16427697
References: PMID 38413836

Complex: Separin-securin complex
Complex Portal accession: CPX-1340
Also called: Separase-securin complex

Regulates the metaphase-to-anaphase transition during cell cycle progression, playing a role in control of the metaphase-anaphase transition and anaphase onset. Complex formation both activates and inhibits the protease activity of separase which is responsible for cleaving the MCD1/SCC1 (Q12158) subunit of the cohesin ring that holds sister chromatids together during mitosis. Securin appears to ensure that separase adopts its proper fold required for proteolytic activity and also promotes subcellular localization of separase to the nucleus. Securin is degraded via ubiquitylation by the anaphase-promoting complex (APC, CPX-760, CPX-761, CPX-762, CPX-756) enabling separase to become fully active.

Properties: Securin binds to both N- and C-terminal regions of separase, and acts as a molecular wedge, disrupting inter-molecular interactions within separase.

Gene Ontology: mitotic sister chromatid separation (GO:0051306); meiotic chromosome separation (GO:0051307); nucleus (GO:0005634); separase-securin complex (GO:1990520)